EC 5.1.3.30: D-psicose 3-epimerase (BRENDA) (part 1 of 2)
Reaction: D-psicose = D-fructose
Class: Isomerases > Racemases and epimerases > Acting on carbohydrates and derivatives
Synonyms: ACL75304 protein, Ccel_0941, Clo1100_1157, CLOBOL_00069, CLOSCI_02528, DPEase, DTEase

Jia, M.; Mu, W.; Chu, F.; Zhang, X.; Jiang, B.; Zhou, L.L.; Zhang, T. A D-psicose 3-epimerase with neutral pH optimum from Clostridium bolteae for D-psicose production: cloning, expression, purification, and characterization (2013), Appl. Microbiol. Biotechnol., 98, 717-725.
Organisms: Enterocloster bolteae, Enterocloster bolteae ATCC BAA-613
Protein: CLOBOL_00069 (A8RG82) [Enterocloster bolteae, Enterocloster bolteae ATCC BAA-613]
Substrates and products: D-fructose <=> D-psicose (under the optimal conditions, the equilibrium ratio of D-fructose to D-psicose is 69:31, relative activity with D-fructose is 66.4% of the activity with D-psicose) [Enterocloster bolteae, Enterocloster bolteae ATCC BAA-613]; D-psicose <=> D-fructose (under the optimal conditions, the equilibrium ratio of D-fructose to D-psicose is 69:31, relative activity with D-fructose is 66.4% of the activity with D-psicose) [Enterocloster bolteae, Enterocloster bolteae ATCC BAA-613]; D-tagatose <=> D-sorbose [Enterocloster bolteae, Enterocloster bolteae ATCC BAA-613]; no activity with D-fructose 6-phosphate and D-ribulose 5-phosphate. Catalytic efficiency (kcat/KM) of D-tagatose is 127fold lower than catalytic efficiency of D-psicose [Enterocloster bolteae, Enterocloster bolteae ATCC BAA-613]
Metals and ions: Co2+ (metalloprotein that exhibits the highest activity in the presence of Co2+) [Enterocloster bolteae]; Mn2+ (enhances activity) [Enterocloster bolteae]
Inhibitors (-): EDTA [Enterocloster bolteae]
KM: 27.4 mM for D-psicose (pH 7.0, 55°C) [Enterocloster bolteae]; 59.8 mM for D-fructose (pH 7.0, 55°C) [Enterocloster bolteae]
kcat: 49 s-1 for D-psicose (pH 7.0, 55°C) [Enterocloster bolteae]; 59 s-1 for D-fructose (pH 7.0, 55°C) [Enterocloster bolteae]
kcat/KM: 0.99 mM-1 s-1 for D-fructose (pH 7.0, 55°C) [Enterocloster bolteae]; 1.78 mM-1 s-1 for D-psicose (pH 7.0, 55°C) [Enterocloster bolteae]
Subunits: tetramer (4 * 34000, SDS-PAGE) [Enterocloster bolteae]; tetramer (4 * 33015, calculated from sequence) [Enterocloster bolteae]
Molecular weight: 33015 Da (4 * 33015, calculated from sequence) [Enterocloster bolteae]; 34000 Da (4 * 34000, SDS-PAGE) [Enterocloster bolteae]; 139000 Da (gel filtration) [Enterocloster bolteae]
pH optimum: 7 [Enterocloster bolteae]
pH range: 5.5-8.5 (pH 5.5: about 50% of maximal activity, pH 8.5: about 40% of maximal activity) [Enterocloster bolteae]
Temperature optimum: 55 °C [Enterocloster bolteae]
Temperature range: 40-70 °C (40°C about 50% of maximal activity, 70°C: about 40% of maximal activity) [Enterocloster bolteae]
pI: 5.02 (calculated from sequence) [Enterocloster bolteae]
pH stability: 6-7.5 (after incubation at 4 °C for 2 h, more than 90% of the residual activity is retained at pH values ranging from of 6.07.5) [Enterocloster bolteae]
Thermal stability: 45 °C (in the absence of Co2+, the activity is very stable below 45 °C but decreases at temperatures above 50 °C with increasing reaction times. When incubated with 0.4 mM Co2+, the half-lives (t1/2) of the enzyme are extended) [Enterocloster bolteae]; 50 °C (in the absence of Co2+, the activity is very stable below 45 °C but decreases at temperatures above 50 °C with increasing reaction times. When incubated with 0.4 mM Co2+, the half-lives (t1/2) of the enzyme are extended) [Enterocloster bolteae]; 55 °C (half-life: 156 min) [Enterocloster bolteae]
Cloning: expressed with a C-terminal 6His-tag in Escherichia coli [Enterocloster bolteae]
Application: synthesis (for the high production of D-psicose from D-fructose, the reaction reaches equilibrium after 160 min with the highest turnover yield (28.8%) observed at 55 °C) [Enterocloster bolteae]
Names used: CLOBOL_00069 (locus name) [Enterocloster bolteae]; DPEase (ambiguous) [Enterocloster bolteae]

Zhu, Y.; Men, Y.; Bai, W.; Li, X.; Zhang, L.; Sun, Y.; Ma, Y. Overexpression of D-psicose 3-epimerase from Ruminococcus sp. in Escherichia coli and its potential application in D-psicose production (2012), Biotechnol. Lett., 34, 1901-1906.
Organisms: Ruminococcus sp.
Substrates and products: D-fructose <=> D-psicose (the equilibrium ratio between D-psicose and D-fructose is 28:72 at 60°C); D-psicose <=> D-fructose (the equilibrium ratio between D-psicose and D-fructose is 28:72 at 60°C); catalytic efficiency with D-tagatose is 108fold lower than cataltic efficiency with D-psicose
Metals and ions: Fe3+ (at 1 mM increases enzymatic activity by 30%); Mg2+ (at 1 mM increases enzymatic activity by 10%); Mn2+ (at 1 mM increases enzymatic activity by 60%); activity is not dependent on the presence of metal ions
Inhibitors (-): Cu2+ (leads to protein aggregation and thus drastically decreased activity); Ni2+ (leads to protein aggregation and thus drastically decreased activity); Zn2+ (leads to protein aggregation and thus drastically decreased activity)
KM: 48 mM for D-psicose (pH 8.0, 60°C); 216 mM for D-fructose (pH 8.0, 60°C)
kcat: 40.45 s-1 for D-psicose (pH 8.0, 60°C); 59.4 s-1 for D-fructose (pH 8.0, 60°C)
kcat/KM: 0.275 mM-1 s-1 for D-fructose (pH 8.0, 60°C); 0.84 mM-1 s-1 for D-psicose (pH 8.0, 60°C)
Subunits: tetramer (3 * 33000, SDS-PAGE); tetramer (4 * 33356, calculated from sequence)
Molecular weight: 33000 Da (3 * 33000, SDS-PAGE); 33356 Da (4 * 33356, calculated from sequence); 132000 Da (gel filtration)
pH optimum: 7.5-8
pH range: 6-9 (pH 6.0: about 50% of maximal activity, pH 9.0: about 80% of maximal activity)
Temperature optimum: 60 °C
Temperature range: 40-70 °C (40°C: about 60% of maximal activity, 70°C: about 60% of maximal activity)
Thermal stability: the thermostability of the enzyme is enhanced by the addition of Mn2+
Cloning: expression in Escherichia coli
Application: synthesis (suitable for the industrial production of D-psicose from fructose)

Mu, W.; Zhang, W.; Fang, D.; Zhou, L.; Jiang, B.; Zhang, T. Characterization of a D-psicose-producing enzyme, D-psicose 3-epimerase, from Clostridium sp. (2013), Biotechnol. Lett., 35, 1481-1486.
Organisms: Clostridium sp., Clostridium sp. BNL1100
Protein: H2JEN2 [Clostridium sp., Clostridium sp. BNL1100]
Substrates and products: D-psicose <=> D-fructose (optimum substrate. Equilibrium ratio between D-psicose and D-fructose is 28:72 at 65°C) [Clostridium sp., Clostridium sp. BNL1100]
Metals and ions: Co2+ (the metal-dependent enzyme requires Co2+ as optimum cofactor. The relative activity is linearly increased when adding Co2+ from 0.005 mM to 0.035 mM. When adding greater concentrations of Co2+, the relative activity tends to be stable. The optimum Co2+ concentration is 0.2 mM for catalytic activity) [Clostridium sp.]; Mg2+ (the metal-dependent enzyme requires Co2+ as optimum cofactor. When Co2+ is replaced with Mg2+ the enzyme activity is reduced to 22% of that in presence of Co2+) [Clostridium sp.]; Mn2+ (the metal-dependent enzyme requires Co2+ as optimum cofactor. When Co2+ is replaced with Mn2+ the enzyme activity is reduced to 66% of that in presence of Co2+) [Clostridium sp.]; Ni2+ (the metal-dependent enzyme requires Co2+ as optimum cofactor. When Co2+ is replaced with Ni2+ the enzyme activity is reduced to 31% of that in presence of Co2+) [Clostridium sp.]
KM: 227.6 mM for D-psicose (pH 8.0, 65°C, in presence of 0.2 mM Co2+) [Clostridium sp.]; 279 mM for D-fructose (pH 8.0, 65°C, in presence of 0.2 mM Co2+) [Clostridium sp.]
kcat: 273 s-1 for D-fructose (pH 8.0, 65°C, in presence of 0.2 mM Co2+) [Clostridium sp.]; 536 s-1 for D-psicose (pH 8.0, 65°C, in presence of 0.2 mM Co2+) [Clostridium sp.]
kcat/KM: 0.98 mM-1 s-1 for D-fructose (pH 8.0, 65°C, in presence of 0.2 mM Co2+) [Clostridium sp.]; 2.4 mM-1 s-1 for D-psicose (pH 8.0, 65°C, in presence of 0.2 mM Co2+) [Clostridium sp.]
pH optimum: 8 [Clostridium sp.]
pH range: 6-9 (pH 6.0: about 80% of maximal activity, pH 9.0: about 90% of maximal activity) [Clostridium sp.]
Temperature optimum: 65 °C [Clostridium sp.]
Temperature range: 50-75 °C (50°C: about 50% of maximal activity, 75°C: about 70% of maximal activity) [Clostridium sp.]
pH stability: 6-9 (4°C, 2 h, more than 80% of initial activity remains) [Clostridium sp.]
Thermal stability: 40 °C (4 h, stable) [Clostridium sp.]; 50 °C (4 h, about 50% loss of activity) [Clostridium sp.]; 60 °C (half-life without metal: 15 min) [Clostridium sp.]
Cloning: expressed in Escherichia coli [Clostridium sp.]
Purification: Ni-affinity chromatography [Clostridium sp.]
Names used: Clo1100_1157 (locus name) [Clostridium sp.]

Mu, W.; Chu, F.; Xing, Q.; Yu, S.; Zhou, L.; Jiang, B. Cloning, expression, and characterization of a D-psicose 3-epimerase from Clostridium cellulolyticum H10 (2011), J. Agric. Food Chem., 59, 7785-7792.
Organisms: Ruminiclostridium cellulolyticum, Ruminiclostridium cellulolyticum ATCC 35319
Protein: Ccel_0941 (B8I944) [Ruminiclostridium cellulolyticum, Ruminiclostridium cellulolyticum ATCC 35319]
Substrates and products: D-fructose <=> D-psicose (the enzyme carries out the epimerization of D-fructose to D-psicose with a conversion yield of 32% under optimal conditions) [Ruminiclostridium cellulolyticum, Ruminiclostridium cellulolyticum ATCC 35319]; D-psicose <=> D-fructose (the enzyme carries out the epimerization of D-fructose to D-psicose with a conversion yield of 32% under optimal conditions) [Ruminiclostridium cellulolyticum, Ruminiclostridium cellulolyticum ATCC 35319]; the relative activity with D-tagatose is 4.9% of the activity with D-psicose, the catalytic efficiency for D-tagatose is 249fold lower than the catalytic efficiency for D-fructose, the relative activity with D-sorbose is 0.9% of the activity wth D-psicose. No activity with D-fructose-6-phosphate or D-ribulose-5-phosphate [Ruminiclostridium cellulolyticum, Ruminiclostridium cellulolyticum ATCC 35319]
Metals and ions: Co2+ (the enzyme is strictly metal-dependent and shows a maximal activity in the presence of Co2+) [Ruminiclostridium cellulolyticum]; Fe2+ (the enzyme is strictly metal-dependent and shows a maximal activity in the presence of Co2+. When Co2+ is replaced with Fe2+ the enzyme activity is reduced to 67% of that in presence of Co2+) [Ruminiclostridium cellulolyticum]; Mg2+ (the enzyme is strictly metal-dependent and shows a maximal activity in the presence of Co2+. When Co2+ is replaced with Mg2+ the enzyme activity is reduced to 38% of that in presence of Co2+) [Ruminiclostridium cellulolyticum]; Mn2+ (the enzyme is strictly metal-dependent and shows a maximal activity in the presence of Co2+. When Co2+ is replaced with Mn2+ the enzyme activity is reduced to 92% of that in presence of Co2+) [Ruminiclostridium cellulolyticum]; Ni2+ (the enzyme is strictly metal-dependent and shows a maximal activity in the presence of Co2+. When Co2+ is replaced with Ni2+ the enzyme activity is reduced to 65% of that in presence of Co2+) [Ruminiclostridium cellulolyticum]
KM: 17.4 mM for D-psicose (pH 8.0, 55°C) [Ruminiclostridium cellulolyticum]; 53.5 mM for D-fructose (pH 8.0, 55°C) [Ruminiclostridium cellulolyticum]
kcat: 54.1 s-1 for D-psicose (pH 8.0, 55°C) [Ruminiclostridium cellulolyticum]; 55.9 s-1 for D-fructose (pH 8.0, 55°C) [Ruminiclostridium cellulolyticum]
kcat/KM: 1 mM-1 s-1 for D-fructose (pH 8.0, 55°C) [Ruminiclostridium cellulolyticum]; 3.1 mM-1 s-1 for D-psicose (pH 8.0, 55°C) [Ruminiclostridium cellulolyticum]
Subunits: tetramer (4 * 32000, SDS-PAGE) [Ruminiclostridium cellulolyticum]
Molecular weight: 32000 Da (4 * 32000, SDS-PAGE) [Ruminiclostridium cellulolyticum]; 130000 Da (gel filtration) [Ruminiclostridium cellulolyticum]
pH optimum: 8 [Ruminiclostridium cellulolyticum]
pH range: 6-9 (6.0: about 60% of maximal activity, pH 9.0: about 70% of maximal activity) [Ruminiclostridium cellulolyticum]
Temperature optimum: 55 °C [Ruminiclostridium cellulolyticum]
Temperature range: 35-70 °C (35°C: about 50% of maximal activity, 70°C: about 65% of maximal activity) [Ruminiclostridium cellulolyticum]
pH stability: 6 (4°C, 2 h, 15% loss of activity) [Ruminiclostridium cellulolyticum]; 6.5 (4°C, 2 h, 10% loss of activity) [Ruminiclostridium cellulolyticum]; 7 (4°C, 2 h, 5% loss of activity) [Ruminiclostridium cellulolyticum]; 7.5-8 (4°C, 2 h, stable) [Ruminiclostridium cellulolyticum]; 8.5-9 (4°C, 2 h, 10% loss of activity) [Ruminiclostridium cellulolyticum]
Thermal stability: 55 °C (the half-lives for the enzyme are 9.5 h and 24 min when incubated with and without Co2+ (0.1 mM)) [Ruminiclostridium cellulolyticum]; 60 °C (the half-lives for the enzyme are 6.8 h and 10 min when incubated with and without Co2+ (0.1 mM)) [Ruminiclostridium cellulolyticum]
Stability: the enzyme is extremely thermostable in the presence of Co2+ but readily inactivated without metal ion [Ruminiclostridium cellulolyticum]
Cloning: expressed in Escherichia coli [Ruminiclostridium cellulolyticum]
Purification: nickel-affinity chromatography [Ruminiclostridium cellulolyticum]
Names used: ACL75304 protein [Ruminiclostridium cellulolyticum]; Ccel_0941 [Ruminiclostridium cellulolyticum]; DPEase (ambiguous) [Ruminiclostridium cellulolyticum]

Zhang, W.; Fang, D.; Zhang, T.; Zhou, L.; Jiang, B.; Mu, W. Characterization of a metal-dependent D-psicose 3-epimerase from a novel strain, Desmospora sp. 8437 (2013), J. Agric. Food Chem., 61, 11468-11476.
Organisms: Desmospora sp. 8437
Substrates and products: D-fructose <=> D-psicose (the equilibrium ratio between D-psicose and D-fructose is 30:70); D-psicose <=> D-fructose (the equilibrium ratio between D-psicose and D-fructose is 30:70)
Metals and ions: Co2+ (the enzyme is strictly metal-dependent and displays maximum activity in the presence of Co2+); Fe2+ (the enzyme is strictly metal-dependent and displays maximum activity in the presence of Co2+. When Co2+ is replaced with Fe2+ the enzyme activity is reduced to 49% of that in the presence of Co2+); Mn2+ (the enzyme is strictly metal-dependent and displays maximum activity in the presence of Co2+. When Co2+ is replaced with Mn2+ the enzyme activity is reduced to 80% of that in the presence of Co2+); Mg2+, Zn2+, and Cu2+ can not excite activity; Ni2+ (the enzyme is strictly metal-dependent and displays maximum activity in the presence of Co2+. When Co2+ is replaced with Ni2+, the enzyme activity is reduced to 14% of that in the presence of Co2+)
KM: 81.3 mM for D-psicose (pH 7.5, 60°C); 549 mM for D-fructose (pH 7.5, 60°C)
kcat: 85.95 s-1 for D-psicose (pH 7.5, 60°C); 63570 s-1 for D-fructose (pH 7.5, 60°C)
Subunits: tetramer (4 * 33000, SDS-PAGE)
Molecular weight: 33000 Da (4 * 33000, SDS-PAGE); 132000 Da (gel filtration)
pH optimum: 7.5
pH range: 6-9 (pH 6.0: about 70% of maximal activity, pH 9.0: 75% of maximal activity)
Temperature optimum: 60 °C
Temperature range: 50-70 °C (50°C: about 50% of maximal activity, 70°C: about 55% of maximal activity)
Thermal stability: 40 °C (2 h, 46% loss of activity); 50 °C (2 h, 42% loss of activity, thermostability property is almost not affected by the addition of Co2+); 60 °C (the enzyme loses all of the initial activity after 0.5 h of exposure, thermostability property is almost not affected by the addition of Co2+)
Cloning: expression in Escherichia coli
Application: synthesis (synthesis of the rare sugar D-psicose, that is an ideal sucrose substitute for food products, due to having 70% of the relative sweetness but 0.3% of the energy of sucrose. It also shows important physiological functions)
Names used: DTEase (ambiguous)

Zhang, W.; Fang, D.; Xing, Q.; Zhou, L.; Jiang, B.; Mu, W. Characterization of a novel metal-dependent D-psicose 3-epimerase from Clostridium scindens 35704 (2013), PLoS One, 8, e62987.
Organisms: [Clostridium] scindens, [Clostridium] scindens ATCC 35704
Protein: HDCHBGLK_00678 (B0NGC5) [[Clostridium] scindens, [Clostridium] scindens ATCC 35704]
Substrates and products: D-fructose <=> D-psicose (the catalytic efficiency for D-psicose is 7.4fold higher than that for D-tagatose. The equilibrium ratio between D-psicose and D-fructose is 28:72. The catalytic efficiency for D-psicose is 258fold higher than that for D-tagatose) [[Clostridium] scindens, [Clostridium] scindens ATCC 35704]; D-psicose <=> D-fructose (the catalytic efficiency for D-psicose is 7.4fold higher than that for D-tagatose. The equilibrium ratio between D-psicose and D-fructose is 28:72. The catalytic efficiency for D-psicose is 258fold higher than that for D-tagatose) [[Clostridium] scindens, [Clostridium] scindens ATCC 35704]
Metals and ions: Mn2+ (the enzyme is strictly metal-dependent and requires Mn2+ as optimum cofactor for activity) [[Clostridium] scindens]
KM: 2-8.3 mM for D-psicose (pH 7.5, 60°C) [[Clostridium] scindens]; 40.1 mM for D-fructose (pH 7.5, 60°C) [[Clostridium] scindens]
kcat: 350 s-1 for D-fructose (pH 7.5, 60°C) [[Clostridium] scindens]; 1827 s-1 for D-psicose (pH 7.5, 60°C) [[Clostridium] scindens]
kcat/KM: 8.72 mM-1 s-1 for D-fructose (pH 7.5, 60°C) [[Clostridium] scindens]; 64.5 mM-1 s-1 for D-psicose (pH 7.5, 60°C) [[Clostridium] scindens]
pH optimum: 7.5 [[Clostridium] scindens]
pH range: 5.5-9 (pH 5.5: about 66% of maximal activity, pH 9.0: about 65% of maximal activity) [[Clostridium] scindens]
Temperature optimum: 60 °C [[Clostridium] scindens]
Temperature range: 35-75 °C (35°C: about 45% of maximal activity, 75°C: about 55% of maximal activity) [[Clostridium] scindens]
pH stability: 5.5 (4°C, 2 h, about 30% loss of activity) [[Clostridium] scindens]; 6 (4°C, 2 h, about 15% loss of activity) [[Clostridium] scindens]; 6.5 (4°C, 2 h, about 15% loss of activity) [[Clostridium] scindens]; 7 (4°C, 2 h, about 5% loss of activity) [[Clostridium] scindens]; 7.5 (4°C, 2 h, less than 5% loss of activity) [[Clostridium] scindens]; 8 (4°C, 2 h, about 10% loss of activity) [[Clostridium] scindens]; 8.5 (4°C, 2 h, about 10% loss of activity) [[Clostridium] scindens]; 9 (4°C, 2 h, about 20% loss of activity) [[Clostridium] scindens]
Thermal stability: 50 °C (half-life: 108 min) [[Clostridium] scindens]; 55 °C (1 h, about 40% loss of activity) [[Clostridium] scindens]; 60 °C (1 h, about 55% loss of activity) [[Clostridium] scindens]; 64.4 °C (apparent melting temperature) [[Clostridium] scindens]; 65 °C (1 h, about 80% loss of activity) [[Clostridium] scindens]
Stability: Mn2+ improves the structural stability during both heat- and urea-induced unfolding [[Clostridium] scindens]
Organic solvents: urea (midtransition concentration: 2.68 M) [[Clostridium] scindens]
Cloning: expression in Escherichia coli [[Clostridium] scindens]
Names used: CLOSCI_02528 (locus name) [[Clostridium] scindens]

Chan, H.C.; Zhu, Y.; Hu, Y.; Ko, T.P.; Huang, C.H.; Ren, F.; Chen, C.C.; Ma, Y.; Guo, R.T.; Sun, Y. Crystal structures of D-psicose 3-epimerase from Clostridium cellulolyticum H10 and its complex with ketohexose sugars (2012), Protein Cell, 3, 123-131.
Organisms: Ruminiclostridium cellulolyticum, Ruminiclostridium cellulolyticum ATCC 35319
Protein: Ccel_0941 (B8I944) [Ruminiclostridium cellulolyticum, Ruminiclostridium cellulolyticum ATCC 35319]
Substrates and products: D-fructose <=> D-psicose [Ruminiclostridium cellulolyticum, Ruminiclostridium cellulolyticum ATCC 35319]
Crystal structure: sitting drop method. The crystal structure of the apoenzyme and the enzyme in complex with substrates or products (D-psicose, D-fructose, D-tagatose and D-sorbose). From the complex structures of the enzyme with D-psicose and D-fructose, the enzyme has much more interactions with D-psicose than D-fructose by forming more hydrogen bonds between the substrate and the active site residues. Accordingly, based on these ketohexosebound complex structures, a C3-O3 proton-exchange mechanism for the conversion between D-psicose and D-fructose is proposed. These results provide a clear idea for the deprotonation/protonation roles of E150 and E244 in catalysis [Ruminiclostridium cellulolyticum]
Application: synthesis (useful in the bioproduction of D-psicose, a rare hexose sugar, from D-fructose, found plenty in nature) [Ruminiclostridium cellulolyticum]
Names used: DPEase (ambiguous) [Ruminiclostridium cellulolyticum]

Jia, M.; Mu, W.; Chu, F.; Zhang, X.; Jiang, B.; Zhou, L.; Zhang, T. A D-psicose 3-epimerase with neutral pH optimum from Clostridium bolteae for D-psicose production Cloning, expression, purification, and characterization (2014), Appl. Microbiol. Biotechnol., 98, 717-725 .
Organisms: Enterocloster bolteae, Enterocloster bolteae ATCC BAA-613
Protein: CLOBOL_00069 (A8RG82) [Enterocloster bolteae, Enterocloster bolteae ATCC BAA-613]
Natural substrates and products: D-psicose <=> D-fructose [Enterocloster bolteae, Enterocloster bolteae ATCC BAA-613]
Substrates and products: D-fructose <=> D-psicose (66.4% activity compared to the activity with D-psicose) [Enterocloster bolteae, Enterocloster bolteae ATCC BAA-613]; D-psicose <=> D-fructose (i.e. D-ribo-2-hexulose or D-allulose, best substrate) [Enterocloster bolteae, Enterocloster bolteae ATCC BAA-613]; D-sorbose <=> D-tagatose (1.2% activity compared to the activity with D-psicose) [Enterocloster bolteae, Enterocloster bolteae ATCC BAA-613]; D-tagatose <=> D-sorbose (23.2% activity compared to the activity with D-psicose) [Enterocloster bolteae, Enterocloster bolteae ATCC BAA-613]
Metals and ions: Co2+ (activates most highly at 0.5 mM, 80% of maximal activation at 1-5 mM, best divalent cation, dependent on) [Enterocloster bolteae]; Mn2+ (activates) [Enterocloster bolteae]; the CB-DPEase is a metalloprotein, that is inactive in absence of divalent metal ions [Enterocloster bolteae]
Inhibitors (-): Cu2+ [Enterocloster bolteae]; EDTA (complete inhibition) [Enterocloster bolteae]; Mg2+ [Enterocloster bolteae]; Zn2+ [Enterocloster bolteae]
KM: 27.4 mM for D-psicose (pH 7.0, 55°C, recombinant enzyme) [Enterocloster bolteae]; 59.8 mM for D-fructose (pH 7.0, 55°C, recombinant enzyme) [Enterocloster bolteae]; 339 mM for D-tagatose (pH 7.0, 55°C, recombinant enzyme) [Enterocloster bolteae]
kcat: 4.7 s-1 for D-tagatose (pH 7.0, 55°C, recombinant enzyme) [Enterocloster bolteae]; 49 s-1 for D-psicose (pH 7.0, 55°C, recombinant enzyme) [Enterocloster bolteae]; 59 s-1 for D-fructose (pH 7.0, 55°C, recombinant enzyme) [Enterocloster bolteae]
kcat/KM: 0.014 mM-1 s-1 for D-tagatose (pH 7.0, 55°C, recombinant enzyme) [Enterocloster bolteae]; 0.99 mM-1 s-1 for D-fructose (pH 7.0, 55°C, recombinant enzyme) [Enterocloster bolteae]; 1.78 mM-1 s-1 for D-psicose (pH 7.0, 55°C, recombinant enzyme) [Enterocloster bolteae]
Variants: enzyme overexpression for heterologous production of D-psicose from D-fructose, under the optimal conditions, the equilibrium ratio of D-fructose to D-psicose is 69:31. For high production of D-psicose, 216 g/L D-psicose are produced with 28.8% turnover yield at pH 6.5 and 55°C. The recombinant DPEase exhibits weak acid stability and thermostability and has a high affinity and turnover for the substrate D-fructose [Enterocloster bolteae]
Subunits: x * 33015, sequence calculation [Enterocloster bolteae]
pH optimum: 7 (recombinant enzyme) [Enterocloster bolteae]
pH range: 5-9 (recombinant enzyme, activity range, profile overview) [Enterocloster bolteae]
Temperature optimum: 55 °C (recombinant enzyme) [Enterocloster bolteae]
pI: 5.02 (sequence calculation) [Enterocloster bolteae]
pH stability: 5-9 (purified recombinant enzyme, 80-100% of maximal activity within this range) [Enterocloster bolteae]; 7 (purified recombinant enzyme, most stable at) [Enterocloster bolteae]
Thermal stability: 55 °C (purified recombinant enzyme, half-life is 156 min) [Enterocloster bolteae]; 100 °C (purified recombinant enzyme, 10 min, inactivation) [Enterocloster bolteae]
Cloning: gene CLOBOL_00069, DNA and amino acid sequence determination and analysis, sequence comparisons, recombinant expression of His-tagged enzyme in Escherichia coli [Enterocloster bolteae]
Purification: recombinant His-tagged enzyme from Escherichia coli by nickel affinity chromatography to homogeneity [Enterocloster bolteae]
Application: synthesis (the enzyme is a potential D-psicose producer for industrial production) [Enterocloster bolteae]
Names used: CB-DPEase [Enterocloster bolteae]; CLOBOL_00069 [Enterocloster bolteae]; DPEase [Enterocloster bolteae]

Chen, J.; Jin, Z.; Gai, Y.; Sun, J.; Zhang, D. A food-grade expression system for D-psicose 3-epimerase production in Bacillus subtilis using an alanine racemase-encoding selection marker (2017), Bioresour. Bioproc., 4, 9 .
Organisms: Ruminococcus sp. 5_1_39BFAA
Natural substrates and products: D-psicose <=> D-fructose
Cloning: gene rdpe, recombinant expression in and secretion from Bacillus subtilis alanine racemase knockout (deletion of gene dal using Cre/lox system) strains 1A751D2R and 1A751D2C, construction of food-grade expression plasmids with auxotrophic marker, the food-grade plasmids pMA5-DAL-RDPE and pMA5-DAL are transformed into the food-grade host strain 1A751D2 with the deficiency of alanine racemase gene to generate the recombinant strain 1A751D2R and 1A751D2C, respectively. The extracellular activity of enzyme RDPE is gradually increased with the fermentation process, and the highest activity reaches 46 U/ml at 72 h, fed-batch fermentation, method evaluation, overview
Names used: RDPE

He, W.; Jiang, B.; Mu, W.; Zhang, T. Production of D-allulose with D-psicose 3-epimerase expressed and displayed on the surface of Bacillus subtilis spores (2016), J. Agric. Food Chem., 64, 7201-7207 .
Organisms: [Clostridium] scindens, [Clostridium] scindens ATCC 35704
Natural substrates and products: D-psicose <=> D-fructose [[Clostridium] scindens, [Clostridium] scindens ATCC 35704]
Variants: to improve the expression level of D-psicose 3-epimerase, the DPEase gene is fused with the promoter P43 to generate an expression cassette that introduced an identical cohesive end, and the resultant P43-DPE expression cassette is used as a monomeric fragment. The tandem repeats of the expression cassette are constructed by the isocaudamer method and integrated into the amyE gene locus of Bacillus subtilis by double-crossover. After DPEase is expressed in Bacillus subtilis, the antibiotic resistance gene is deleted via the Cre/lox system, thus generating food-grade strains. D-Psicose (D-allulose) production by freeze-dried enzyme powder, the optimal substrate concentration is 300 g/L of D-fructose, generating 26.67 g/l/h of D-allulose yield with an 8.89% conversion rate [[Clostridium] scindens]
pH optimum: 7.5 (assay at) [[Clostridium] scindens]
Temperature optimum: 60 °C (assay at) [[Clostridium] scindens]
Cloning: recombinant expression of D-psicose 3-epimerase and display on the surface of Bacillus subtilis spores. To improve the expression level of D-psicose 3-epimerase, the DPEase gene is fused with the promoter P43 to generate an expression cassette that introduced an identical cohesive end, and the resultant P43-DPE expression cassette is used as a monomeric fragment. The tandem repeats of the expression cassette are constructed by the isocaudamer method and integrated into the amyE gene locus of Bacillus subtilis by double-crossover. After DPEase is expressed in Bacillus subtilis, the antibiotic resistance gene is deleted via the Cre/lox system, thus generating food-grade strains [[Clostridium] scindens]
Application: synthesis (D-psicose 3-epimerase is the key enzyme for producing D-allulose from inexpensive D-fructose sugar) [[Clostridium] scindens]
Names used: DPEase [[Clostridium] scindens]

Li, C.; Lin, J.; Guo, Q.; Zhang, C.; Du, K.; Lin, H.; Lin, J. D-Psicose 3-epimerase secretory overexpression, immobilization, and D-psicose biotransformation, separation and crystallization (2018), J. Chem. Technol. Biotechnol., 93, 350-357 .
Organisms: Ruminococcus sp. 5_1_39BFAA
Natural substrates and products: D-psicose <=> D-fructose
Substrates and products: D-fructose <=> D-psicose (59.8% activity compared to the activity with D-psicose); D-psicose <=> D-fructose (best substrate); D-sorbose <=> D-tagatose (2.9% activity compared to the activity with D-psicose); D-tagatose <=> D-sorbose (24.2% activity compared to the activity with D-psicose); D-xylulose <=> D-ribulose (3.9% activity compared to the activity with D-psicose); substrate specificity, overview. Poor activity with D-galactose, D-glucose, and D-arabinose, no activity with D-mannose
Metals and ions: Mn2+ (activates the recombinant free and immobilized enzyme, but does not affect the reaction equilibrium for both the free and the immobilized enzyme)
Inhibitors (-): Ca2+ (inhibits the recombinant immobilized enzyme); Co2+ (inhibits the recombinant immobilized enzyme); Cu2+ (inhibits the recombinant immobilized enzyme); Fe3+ (inhibits the recombinant immobilized enzyme); Mg2+ (inhibits the recombinant immobilized enzyme); Ni2+ (inhibits the recombinant immobilized enzyme); Zn2+ (inhibits the recombinant immobilized enzyme)
Specific activity: 24.06 µmol/min/mg (purified recombinant immobilized enzyme, pH 8.0. 60°C); 58.6 µmol/min/mg (recombinant free enzyme, pH 8.0. 60°C)
Function: evolution (the enzyme DPE from Ruminococcus sp. belongs to the D-tagatose 3-epimerase (DTE) family enzymes)
Variants: immobilization of recombinant extracellular enzyme DPE onto anion exchange resin D301, DPE immobilization yield is 90%. D-Psicose is produced using the immobilized enzyme, separated by simulated moving bed chromatography (SMB), and purified by crystallization. The purity of the D-psicose crystals reaches 99.1%, method optimization, overview
pH optimum: 8 (free recombinant enzyme); 9 (immobilized recombinant enzyme)
pH range: 6-11 (immobilized recombinant enzyme); 7-9 (free recombinant enzyme)
Temperature optimum: 60 °C (free and immobilized recombinant enzyme)
pI: 5 (about, sequence calculation)
Thermal stability: 20-60 °C (activity of free DPE has small decreases after being maintained at 20-40°C, and has moderate decreases at 50-60°C, while the thermal stability of the immobilized DPE increases, particularly at 50°C)
Cloning: gene dpe, recombinant food-grade overexpression of His-tagged enzyme in Bacillus pumilus using the P2 promoter, derived from a cell wall protein promoter of the host bacterium, the recombinant protein is soluble and bioactive, and is secreted to a high leve, subcloning in Escherichis coli strain DH5alphal
Names used: DPE

Chen, J.; Zhu, Y.; Fu, G.; Song, Y.; Jin, Z.; Sun, Y.; Zhang, D. High-level intra- and extra-cellular production of D-psicose 3-epimerase via a modified xylose-inducible expression system in Bacillus subtilis (2016), J. Ind. Microbiol. Biotechnol., 43, 1577-1591 .
Organisms: Ruminococcus sp. 5_1_39BFAA
Natural substrates and products: D-psicose <=> D-fructose
Function: physiological function (D-psicose 3-epimerase (DPEase) converts D-fructose into d-psicose which exists in nature in limited quantities and has key physiological functions)
Expression: up-regulated (xylose induces the expression of recombinant RDPE)
Variants: high-level intra- and extra-cellular production of D-psicose 3-epimerase via a modified xylose-inducible expression system in Bacillus subtilis, fed-batch fermentation in 7.5 l fermentor, overview
pH optimum: 8 (assay at)
Temperature optimum: 55 °C (assay at)
Cloning: gene rdpe, recombinant constitutive enzyme expression in Bacillus subtilis strains 1A751-SR, 1A751-GR, and 1A751S1-XR (from strain 1A751), in which two extracellular proteases (nprE, aprE) are deleted, Bacillus subtilis is transformed using the Paris method, screening and characterization of different inducible promoters, xylose-inducible expression system, method evaluation, detailed overview
Names used: DPEase; RDPE